Network: Costamere
KEGG network element N01816, Homo sapiens
Type: Reference

## Definition
ECM == LAMA == (DAG1+SGC+SSPN) == (DMD+SNTA/B+DTNA+FLNC) == DES == Z-disc

## Steps
(1) ECM forms a complex with LAMA (LAMA1, LAMA2).
(2) LAMA forms a complex with (DAG1+SGC+SSPN) (DAG1+((SGCA, SGCE)+SGCB+SGCD+(SGCG, SGCZ))+SSPN).
(3) (DAG1+SGC+SSPN) forms a complex with (DMD+SNTA/B+DTNA+FLNC) (DMD+(SNTA1, SNTB1, SNTB2)+DTNA+FLNC).
(4) (DMD+SNTA/B+DTNA+FLNC) forms a complex with DES.
(5) DES forms a complex with Z-disc.

## Genes
- LAMA1; laminin subunit alpha 1 (GeneID 284217)
- LAMA2; laminin subunit alpha 2 (GeneID 3908)
- DAG1; dystroglycan 1 (GeneID 1605)
- SGCA; sarcoglycan alpha (GeneID 6442)
- SGCE; sarcoglycan epsilon (GeneID 8910)
- SGCB; sarcoglycan beta (GeneID 6443)
- SGCD; sarcoglycan delta (GeneID 6444)
- SGCG; sarcoglycan gamma (GeneID 6445)
- SGCZ; sarcoglycan zeta (GeneID 137868)
- SSPN; sarcospan (GeneID 8082)
- DMD; dystrophin (GeneID 1756)
- SNTA1; syntrophin alpha 1 (GeneID 6640)
- SNTB1; syntrophin beta 1 (GeneID 6641)
- SNTB2; syntrophin beta 2 (GeneID 6645)
- DTNA; dystrobrevin alpha (GeneID 1837)
- FLNC; filamin C (GeneID 2318)
- DES; desmin (GeneID 1674)

## Network maps
- Cytoskeleton in muscle cells (nt06539)

## Pathways
- Cytoskeleton in muscle cells (hsa04820)

## References
- Henderson CA et al. Overview of the Muscle Cytoskeleton. Compr Physiol 7:891-944 (2017) doi:10.1002/cphy.c160033
- Smith LR et al. Systems analysis of biological networks in skeletal muscle function. Wiley Interdiscip Rev Syst Biol Med 5:55-71 (2013) doi:10.1002/wsbm.1197
